ALOX15B (Polyunsaturated fatty acid lipoxygenase ALOX15B, O15296, 4), Homo sapiens

Lipid metabolism enzyme curated in SwissLipids (SLP:000001470). Curated reactions: 2.

- O2 + (5Z,8Z,11Z,14Z)-eicosatetraenoate => 15-hydroperoxy-(5Z,8Z,11Z,13E)-eicosatetraenoate [RHEA:48833]
- O2 + (5Z,8Z,11Z,14Z)-eicosatetraenoate => 5-hydroperoxy-(6E,8Z,11Z,14Z)-eicosatetraenoate [RHEA:48845]